# Flagellum-specific ATP synthase (fliI, PA1104)

Organism: Pseudomonas aeruginosa PAO1
Location: Cytoplasm (Potential)
General function: Involved in nucleotide binding
Specific function: Probable catalytic subunit of a protein translocase for flagellum-specific export, or a proton translocase involved in local circuits at the flagellum. May be involved in a specialized protein export pathway that proceeds without signal peptide cleavage

## Reactions
ATP + H+[cytosol] + H2O <=> ADP + phosphate + H+[periplasm]

## Pathways
Oxidative phosphorylation (PW000919); Photosynthesis (pae00195); Methane metabolism (pae00680)

## Metabolites
Adenosine triphosphate; ADP; Inorganic phosphate; Water

## Gene Ontology
Component: cell part; cytoplasm; intracellular part; macromolecular complex; protein complex; proton-transporting two-sector ATPase complex, catalytic domain; type III protein secretion system complex
Function: adenyl nucleotide binding; adenyl ribonucleotide binding; ATP binding; ATPase activity; binding; catalytic activity; hydrolase activity; hydrolase activity, acting on acid anhydrides; hydrolase activity, acting on acid anhydrides, catalyzing transmembrane movement of substances; hydrolase activity, acting on acid anhydrides, in phosphorus-containing anhydrides; nucleoside binding; nucleoside-triphosphatase activity; nucleotide binding; purine nucleoside binding; pyrophosphatase activity
Process: ATP biosynthetic process; ATP synthesis coupled proton transport; biosynthetic process; cell projection assembly; cell projection organization; cellular nitrogen compound metabolic process; cellular process; establishment of localization; flagellum assembly; metabolic process; nitrogen compound metabolic process; nucleobase, nucleoside and nucleotide metabolic process; nucleobase, nucleoside, nucleotide and nucleic acid metabolic process; nucleoside phosphate metabolic process; nucleotide metabolic process; protein secretion; protein secretion by the type III secretion system; protein transport; purine nucleoside triphosphate biosynthetic process; purine nucleotide biosynthetic process; purine nucleotide metabolic process; purine ribonucleoside triphosphate biosynthetic process; transport